EC 2.4.1.24: 1,4-alpha-glucan 6-alpha-glucosyltransferase (BRENDA)
Reaction: Transfers an alpha-D-glucosyl residue in a (1->4)-alpha-D-glucan to the primary hydroxy group of glucose, free or combined in a (1->4)-alpha-D-glucan
Synonyms: 1,4-alpha-D-glucan 6-alpha-D-glucosyltransferase, 1,4-alpha-glucan 6-alpha-glucosyltransferase, D-glucosyltransferase, oligoglucan-branching glycosyltransferase, T-enzyme, transglucosidase
KEGG pathways: Biosynthesis of secondary metabolites; Galactose metabolism; Starch and sucrose metabolism
MetaCyc pathways: cyclobis-(1rarr6)-alpha-nigerosyl biosynthesis; cyclobis-(1rarr6)-alpha-nigerosyl degradation; sucrose degradation III (sucrose invertase); sucrose degradation V (sucrose alpha-glucosidase)

Barker, S.A.; Carrington, T.R. Studies of Aspergillus niger. Part II. Transglycosidation by Aspergillus niger (1953), J. Chem. Soc., 1953, 3588-3593.
Organisms: Aspergillus niger
Natural substrates and products: D-glucose <=> glucose oligomers (synthesis of glucose oligomers; product: product is nigeran)
Substrates and products: D-glucose <=> glucose oligomers (product: product is nigeran); inulin <=> fructose; maltose <=> D-glucose + isomaltose + panose (product: mixture contained further traces of several unidentified sugars); D-xylose, D-fructose, D-sorbitol, maltose, sucrose, starch and inulin are found to be precursors of nigeran synthesis although hydrolysates of nigeran exclusively contain glucose and in case of starch and inulin traces of fructose; starch <=> glucose (product: traces of isomaltose); sucrose <=> fructose + glucose (product: contains additionally tri- and tetrasaccharides)

Kobrehel, D.; Deponte, R. Proteolytic inactivation of 1,4-alpha-D-glucan 6-alpha-D-glucosyltransferase purified from Aspergillus niger R-27 (1982), Enzyme Microb. Technol., 4, 185-190.
Organisms: Aspergillus niger, Aspergillus niger R-27
Natural substrates and products: D-glucose <=> glucose oligomers (synthesis of glucose oligomers) [Aspergillus niger, Aspergillus niger R-27]
Substrates and products: D-glucose <=> glucose oligomers [Aspergillus niger, Aspergillus niger R-27]; isomaltose <=> D-glucose [Aspergillus niger, Aspergillus niger R-27]; maltose <=> D-glucose + isomaltose + panose (reverse reaction of glucose oligomer synthesis; product: only glucose detected as reaction product) [Aspergillus niger, Aspergillus niger R-27]; maltotriose <=> D-glucose [Aspergillus niger, Aspergillus niger R-27]; panose <=> D-glucose [Aspergillus niger]
KM: 0.18 mM for maltotriose [Aspergillus niger]; 0.67 mM for maltose [Aspergillus niger]; 2.84 mM for panose [Aspergillus niger]; 4.54 mM for isomaltose [Aspergillus niger]
Post-translational modification: glycoprotein (16% D-mannose, 0.1% D-glucose, 2.95% 2-acetamido-2-deoxy-D-glucose) [Aspergillus niger]
Subunits: monomer (1 * 101000, gel filtration) [Aspergillus niger]
Molecular weight: 101000 Da (gel filtration) [Aspergillus niger]; 109000 Da (SDS-PAGE) [Aspergillus niger]
pH optimum: 4.5 [Aspergillus niger]
Stability: sensitive on digestion with subtilisin, 50% inactivation, thermolabile product [Aspergillus niger]

Ota, M.; Okamoto, T.; Wakabayashi, H. Action of transglucosidase from Aspergillus niger on maltoheptaose and [U-(13)C]maltose (2009), Carbohydr. Res., 344, 460-465.
Organisms: Aspergillus niger
Substrates and products: synthesis of oligosaccharides synthesized from a mixture of maltoheptaose and maltose, several types of oligosaccharides with degree of polymerization 2 to 8 containing alpha-D-Glcp-(1,6)-maltoheptaose are formed at 15°C, LC-MS and methylation product analysis, overview. Most of these compounds consist of alpha-(1,4) linkages in the main chain and alpha-(1,6) linkages at the non-reducing ends. However, when the reaction mixture is incubated for 96 h, most of these products were converted into oligosaccharides with DP2 to DP5 consisting of only alpha-(1,6) linkages. Thus, the transglucosidase rapidly transfers glucosyl residues to maltooligosaccharides, and gradually hydrolyzes both alpha-(1,4) linkages and alpha-(1,6) linkages at the non-reducing end, and transforms these into smaller molecules of mainly alpha-(1,6) linkages
Source tissue: commercial preparation (further purified)
Temperature optimum: 15 °C (assay at)
Names used: transglucosidase

Silano, V.; Barat Baviera, J.; Bolognesi, C.; Brueschweiler, B.; Cocconcelli, P.; Crebelli, R.; Gott, D.; Grob, K.; Lampi, E.; Mortensen, A.; Riviere, G.; Steffensen, I.; Tlustos, C.; Van Loveren, H.; Vernis, L.; Zorn, H.; Glandorf, B.; Herman, L. Safety evaluation of the food enzyme alpha-amylase and 1,4-alpha-glucan 6-alpha-glucosyltransferase from Paenibacillus alginolyticus (2019), EFSA J., 17, e05683 .
Organisms: Paenibacillus alginolyticus
Natural substrates and products: the enzyme catalyzes the transfer of an alpha-D-glucosyl residue in a 1,4-alpha-D-glucan to the primary hydroxyl group of free glucose or glucose residues in 1,4-alpha-D-glucans
Substrates and products: maltose + H2O -> D-glucose + isomaltose + panose
pH optimum: 5.5-6.5 (at 40°C)
Temperature optimum: 50 °C (at pH 6.0)
Thermal stability: 40-60 °C (when pre-incubated for 60 min, the enzyme activity is retained up to temperatures of 40°C in the absence of calcium and 50°C in the presence of added calcium. No residual activity is found at 60°C regardless of the presence or absence of added calcium)
Application: synthesis (the enzyme is used in starch processing for the production of isomaltodextrins)
Names used: (1->4)-alpha-D-glucan:(1->4)-alpha-D-glucan(D-glucose) 6-alpha-D-glucosyltransferase; 1,4-alpha-D-glucan 6-alpha-D-glucosyltransferase; 1,4-alpha-glucan 6-alpha-glucosyltransferase; 6-glucosyltransferase; alpha-Glucosyltransferase; branching glycosyltransferase; D-glucosyltransferase; glycogen g-alpha-D-glucanohydrolase; GTU; oligoglucan-branching glycosyltransferase; T-enzyme; transglucosidase